tetrachlorodian
Homo sapiens, Comparative Toxicogenomics Database, MeSH C041181

Tetrachlorodian results in increased expression of mRNA:
- AHR, CABP7, CBLN1, CHRNA3, CHRNB4, CNTN2, CYP1A1, CYP2E1, DIO3, DLX5, EIF3CL, FAM157B, FZD5, FZD8, GPR50, GPR75-ASB3, GPX2, HMGCS2, IGFBP3, LRRC4C, MPPED1, PAX6, RBP4, RELN, RHOH, SLC17A7, SLIT1, SOX2, TESC, TFAP2A, TUBA4A, VSX1, ZIC1, ZIC3 (PMID 31326446)
- AKT1, EGFR, ELK1, FKBP1A, GPER1, MYC, PDZK1, PGR, TFF1 (PMID 33582643)
- CCND1, FOS, MAPK1, MAPK3, MAPK6, MAPK8, SRF, VEGFA (PMID 36190352)
- ANGPTL4, PDK4 (PMID 34627044)
- APLN (PMID 28111160)

Tetrachlorodian results in decreased expression of mRNA:
- BARHL1, CDH20, CORIN, FAM181A, GDF7, HES3, LMX1A, MIR9-1HG, NPIPB6, NR2E1, NR5A1, NTRK2, RFX4, RSPO2, SALL3, SCUBE2, SH3BGR, SOX3, SPIN2A, TSNAXIP1, URGCP-MRPS24, WLS, WNT2B, WNT8B (PMID 31326446)
- FOXO1, PGR, PTEN (PMID 36190352)
- RARRES2 (PMID 29653259)

Tetrachlorodian results in increased expression of protein:
- CCND1, ESR1, FOS, GPER1, MYC (PMID 33582643)
- PGR, TFF1 (PMID 12753421)
- FASN (PMID 35734227)
- NLRP3 (PMID 38369010)

Tetrachlorodian affects the expression of mRNA:
- CCND1, ESR1, FOS, MAPK1, MAPK3, MAPK6, MAPK8, SRF (PMID 33582643)

Tetrachlorodian binds to protein:
- AR (PMID 16893599)
- ESR1 (PMID 12753421)
- GPER1 (PMID 28858478)
- PPARD (PMID 34627044)
- PPARG (PMID 25314719)
- TTR (PMID 10869457)

Tetrachlorodian results in increased activity of protein:
- ESR1, ESR2 (PMID 21561829)
- NR1I2 (PMID 30951782)
- NR1I3 (PMID 28927721)
- PPARG (PMID 24591153)

Tetrachlorodian results in increased phosphorylation of protein:
- AKT1, MAPK1, MAPK3 (PMID 33582643)

Tetrachlorodian results in decreased activity of protein:
- AR (PMID 16893599)
- HSD11B1 (PMID 38189224)

Tetrachlorodian analog results in increased activity of protein:
- PPARG (PMID 28282128)

Interactions in context:
- 4-(6-bromo-1,3-benzodioxol-5-yl)-3a,4,5,9b-3H-cyclopenta(c)quinoline inhibits the reaction [tetrachlorodian results in increased phosphorylation of AKT1 protein] (PMID 33582643)
- Fulvestrant inhibits the reaction [tetrachlorodian results in increased phosphorylation of AKT1 protein] (PMID 33582643)
- Wortmannin inhibits the reaction [tetrachlorodian results in increased phosphorylation of AKT1 protein] (PMID 33582643)
- tetrachlorodian results in increased expression of and results in increased secretion of APLN protein (PMID 28111160)
- Dihydrotestosterone inhibits the reaction [tetrachlorodian results in decreased activity of AR protein] (PMID 16893599)
- tetrachlorodian inhibits the reaction [[6-fluorotestosterone co-treated with Norgestrel] binds to and results in increased activity of AR protein] (PMID 33049310)
- tetrachlorodian inhibits the reaction [Dihydrotestosterone binds to and results in increased activity of AR protein] (PMID 27561732)
- tetrachlorodian results in increased expression of and results in increased secretion of CCL2 protein (PMID 38369010)
- 4-(6-bromo-1,3-benzodioxol-5-yl)-3a,4,5,9b-3H-cyclopenta(c)quinoline inhibits the reaction [tetrachlorodian results in increased expression of CCND1 mRNA] (PMID 36190352)
- 4-(6-bromo-1,3-benzodioxol-5-yl)-3a,4,5,9b-3H-cyclopenta(c)quinoline inhibits the reaction [tetrachlorodian results in increased expression of CCND1 protein] (PMID 33582643)
- Fulvestrant inhibits the reaction [tetrachlorodian results in increased expression of CCND1 protein] (PMID 33582643)
- Wortmannin inhibits the reaction [tetrachlorodian results in increased expression of CCND1 mRNA] (PMID 36190352)
- Wortmannin inhibits the reaction [tetrachlorodian results in increased expression of CCND1 protein] (PMID 33582643)
- 4-(6-bromo-1,3-benzodioxol-5-yl)-3a,4,5,9b-3H-cyclopenta(c)quinoline inhibits the reaction [tetrachlorodian results in increased expression of EGFR mRNA] (PMID 36190352)
- Gefitinib inhibits the reaction [tetrachlorodian results in increased expression of EGFR mRNA] (PMID 36190352)
- Wortmannin inhibits the reaction [tetrachlorodian results in increased expression of EGFR mRNA] (PMID 36190352)
- 4-(6-bromo-1,3-benzodioxol-5-yl)-3a,4,5,9b-3H-cyclopenta(c)quinoline inhibits the reaction [tetrachlorodian results in increased expression of ELK1 mRNA] (PMID 36190352)
- Wortmannin inhibits the reaction [tetrachlorodian results in increased expression of ELK1 mRNA] (PMID 36190352)
- tetrachlorodian binds to and results in increased activity of ESR1 protein (PMID 21622942, 23714657, 33049310)
- tetrachlorodian inhibits the reaction [Coumestrol binds to ESR1 protein modified form] (PMID 29152682)
- tetrachlorodian binds to and results in increased activity of ESR2 protein (PMID 21622942, 33049310)
- [tetrabromobisphenol A co-treated with tetrachlorodian] results in increased expression of FASN protein (PMID 35734227)
- 4-(6-bromo-1,3-benzodioxol-5-yl)-3a,4,5,9b-3H-cyclopenta(c)quinoline inhibits the reaction [tetrachlorodian results in increased expression of FKBP1A mRNA] (PMID 36190352)
- Wortmannin inhibits the reaction [tetrachlorodian results in increased expression of FKBP1A mRNA] (PMID 36190352)
- 4-(6-bromo-1,3-benzodioxol-5-yl)-3a,4,5,9b-3H-cyclopenta(c)quinoline inhibits the reaction [tetrachlorodian results in increased expression of FOS mRNA] (PMID 36190352)
- 4-(6-bromo-1,3-benzodioxol-5-yl)-3a,4,5,9b-3H-cyclopenta(c)quinoline inhibits the reaction [tetrachlorodian results in increased expression of FOS protein] (PMID 33582643)
- Fulvestrant inhibits the reaction [tetrachlorodian results in increased expression of FOS protein] (PMID 33582643)
- Gefitinib inhibits the reaction [tetrachlorodian results in increased expression of FOS mRNA] (PMID 36190352)
- Wortmannin inhibits the reaction [tetrachlorodian results in increased expression of FOS mRNA] (PMID 36190352)
- Wortmannin inhibits the reaction [tetrachlorodian results in increased expression of FOS protein] (PMID 33582643)
- 4-(6-bromo-1,3-benzodioxol-5-yl)-3a,4,5,9b-3H-cyclopenta(c)quinoline inhibits the reaction [tetrachlorodian results in increased expression of GPER1 mRNA] (PMID 36190352)
- Gefitinib inhibits the reaction [tetrachlorodian results in increased expression of GPER1 mRNA] (PMID 36190352)
- Wortmannin inhibits the reaction [tetrachlorodian results in increased expression of GPER1 mRNA] (PMID 36190352)
- tetrachlorodian results in increased expression of and results in increased secretion of IL1B protein (PMID 38369010)
- tetrachlorodian results in increased expression of and results in increased secretion of IL6 protein (PMID 38369010)
- tetrachlorodian inhibits the reaction [IYD protein results in increased metabolism of Monoiodotyrosine] (PMID 33352258)
- 4-(6-bromo-1,3-benzodioxol-5-yl)-3a,4,5,9b-3H-cyclopenta(c)quinoline inhibits the reaction [tetrachlorodian results in increased expression of MAPK1 mRNA] (PMID 36190352)
- 4-(6-bromo-1,3-benzodioxol-5-yl)-3a,4,5,9b-3H-cyclopenta(c)quinoline inhibits the reaction [tetrachlorodian results in increased phosphorylation of MAPK1 protein] (PMID 33582643)
- Fulvestrant inhibits the reaction [tetrachlorodian results in increased phosphorylation of MAPK1 protein] (PMID 33582643)
- Gefitinib inhibits the reaction [tetrachlorodian results in increased expression of MAPK1 mRNA] (PMID 36190352)
- Wortmannin inhibits the reaction [tetrachlorodian results in increased expression of MAPK1 mRNA] (PMID 36190352)
- Wortmannin inhibits the reaction [tetrachlorodian results in increased phosphorylation of MAPK1 protein] (PMID 33582643)
- 4-(6-bromo-1,3-benzodioxol-5-yl)-3a,4,5,9b-3H-cyclopenta(c)quinoline inhibits the reaction [tetrachlorodian results in increased expression of MAPK3 mRNA] (PMID 36190352)
- 4-(6-bromo-1,3-benzodioxol-5-yl)-3a,4,5,9b-3H-cyclopenta(c)quinoline inhibits the reaction [tetrachlorodian results in increased phosphorylation of MAPK3 protein] (PMID 33582643)
- Fulvestrant inhibits the reaction [tetrachlorodian results in increased phosphorylation of MAPK3 protein] (PMID 33582643)
- Gefitinib inhibits the reaction [tetrachlorodian results in increased expression of MAPK3 mRNA] (PMID 36190352)
- Wortmannin inhibits the reaction [tetrachlorodian results in increased expression of MAPK3 mRNA] (PMID 36190352)
- Wortmannin inhibits the reaction [tetrachlorodian results in increased phosphorylation of MAPK3 protein] (PMID 33582643)
- 4-(6-bromo-1,3-benzodioxol-5-yl)-3a,4,5,9b-3H-cyclopenta(c)quinoline inhibits the reaction [tetrachlorodian results in increased expression of MAPK6 mRNA] (PMID 36190352)
- Gefitinib inhibits the reaction [tetrachlorodian results in increased expression of MAPK6 mRNA] (PMID 36190352)
- Wortmannin inhibits the reaction [tetrachlorodian results in increased expression of MAPK6 mRNA] (PMID 36190352)
- 4-(6-bromo-1,3-benzodioxol-5-yl)-3a,4,5,9b-3H-cyclopenta(c)quinoline inhibits the reaction [tetrachlorodian results in increased expression of MAPK8 mRNA] (PMID 36190352)
- Gefitinib inhibits the reaction [tetrachlorodian results in increased expression of MAPK8 mRNA] (PMID 36190352)
- Wortmannin inhibits the reaction [tetrachlorodian results in increased expression of MAPK8 mRNA] (PMID 36190352)
- 4-(6-bromo-1,3-benzodioxol-5-yl)-3a,4,5,9b-3H-cyclopenta(c)quinoline inhibits the reaction [tetrachlorodian results in increased expression of MYC mRNA] (PMID 36190352)
- 4-(6-bromo-1,3-benzodioxol-5-yl)-3a,4,5,9b-3H-cyclopenta(c)quinoline inhibits the reaction [tetrachlorodian results in increased expression of MYC protein] (PMID 33582643)
- Fulvestrant inhibits the reaction [tetrachlorodian results in increased expression of MYC protein] (PMID 33582643)
- Wortmannin inhibits the reaction [tetrachlorodian results in increased expression of MYC mRNA] (PMID 36190352)
- Wortmannin inhibits the reaction [tetrachlorodian results in increased expression of MYC protein] (PMID 33582643)
- NFKB1 protein promotes the reaction [tetrachlorodian results in increased expression of NLRP3 protein] (PMID 38369010)
- tetrachlorodian affects the reaction [cholyl-lysylfluorescein binds to NR1H4 protein modified form] (PMID 36709907)
- tetrachlorodian binds to and results in increased activity of NR1I2 protein (PMID 23714657, 33049310)
- 4-(6-bromo-1,3-benzodioxol-5-yl)-3a,4,5,9b-3H-cyclopenta(c)quinoline inhibits the reaction [tetrachlorodian results in increased expression of PDZK1 mRNA] (PMID 36190352)
- Gefitinib inhibits the reaction [tetrachlorodian results in increased expression of PDZK1 mRNA] (PMID 36190352)
- Wortmannin inhibits the reaction [tetrachlorodian results in increased expression of PDZK1 mRNA] (PMID 36190352)
- tetrachlorodian binds to and results in increased activity of PPARG protein (PMID 21561829, 33049310)
- tetrachlorodian inhibits the reaction [Rosiglitazone results in increased activity of PPARG protein] (PMID 30138673)
- tetrachlorodian metabolite binds to and results in increased activity of PPARG protein (PMID 21622942)
- 4-(6-bromo-1,3-benzodioxol-5-yl)-3a,4,5,9b-3H-cyclopenta(c)quinoline inhibits the reaction [tetrachlorodian results in decreased expression of PTEN mRNA] (PMID 36190352)
- Wortmannin inhibits the reaction [tetrachlorodian results in decreased expression of PTEN mRNA] (PMID 36190352)
- 2-chloro-5-nitrobenzanilide inhibits the reaction [tetrachlorodian results in decreased expression of and results in decreased secretion of RARRES2 protein] (PMID 29653259)
- Fulvestrant inhibits the reaction [tetrachlorodian results in decreased expression of and results in decreased secretion of RARRES2 protein] (PMID 29653259)
- tetrachlorodian results in decreased expression of and results in decreased secretion of RARRES2 protein (PMID 29653259)
- tetrachlorodian inhibits the reaction [Alitretinoin binds to and results in increased activity of RXRB protein] (PMID 27565853)
- tetrachlorodian inhibits the reaction [Thyroxine binds to SERPINA7 protein] (PMID 16478101)
- 4-(6-bromo-1,3-benzodioxol-5-yl)-3a,4,5,9b-3H-cyclopenta(c)quinoline inhibits the reaction [tetrachlorodian results in increased expression of SRF mRNA] (PMID 36190352)
- Gefitinib inhibits the reaction [tetrachlorodian results in increased expression of SRF mRNA] (PMID 36190352)
- Wortmannin inhibits the reaction [tetrachlorodian results in increased expression of SRF mRNA] (PMID 36190352)
- 4-(6-bromo-1,3-benzodioxol-5-yl)-3a,4,5,9b-3H-cyclopenta(c)quinoline inhibits the reaction [tetrachlorodian results in increased expression of TFF1 mRNA] (PMID 36190352)
- Wortmannin inhibits the reaction [tetrachlorodian results in increased expression of TFF1 mRNA] (PMID 36190352)
- tetrachlorodian binds to and results in increased activity of THRA protein (PMID 33049310)
- tetrachlorodian inhibits the reaction [Triiodothyronine results in increased activity of THRA protein] (PMID 15680168)
- tetrachlorodian analog inhibits the reaction [Triiodothyronine binds to THRB protein] (PMID 29409039)
- tetrachlorodian binds to and results in increased activity of THRB protein (PMID 33049310)
- tetrachlorodian inhibits the reaction [Triiodothyronine results in increased activity of THRB protein] (PMID 15680168, 19457453)
- tetrachlorodian results in increased expression of and results in increased secretion of TNF protein (PMID 38369010)
- tetrachlorodian inhibits the reaction [Thyroxine binds to TTR protein] (PMID 16478101, 31077750)
- UGT1A1 protein results in increased glucuronidation of tetrachlorodian (PMID 38182911)
- UGT1A9 protein results in increased glucuronidation of tetrachlorodian (PMID 38182911)
- 4-(6-bromo-1,3-benzodioxol-5-yl)-3a,4,5,9b-3H-cyclopenta(c)quinoline inhibits the reaction [tetrachlorodian results in increased expression of VEGFA mRNA] (PMID 36190352)
- Wortmannin inhibits the reaction [tetrachlorodian results in increased expression of VEGFA mRNA] (PMID 36190352)

Effects on cell and tissue processes:
- tetrachlorodian metabolite affects ATP biosynthetic process, in HCT116 Cells (PMID 35435491)
- 4-(6-bromo-1,3-benzodioxol-5-yl)-3a,4,5,9b-3H-cyclopenta(c)quinoline inhibits the reaction [tetrachlorodian affects calcium ion homeostasis], in Breast, Cell Line, Tumor (PMID 28858478)
- tetrachlorodian affects calcium ion homeostasis, in MCF-7 Cells (PMID 26916392)
- tetrachlorodian affects calcium ion homeostasis, in Breast, Cell Line, Tumor (PMID 28858478)
- 4-(6-bromo-1,3-benzodioxol-5-yl)-3a,4,5,9b-3H-cyclopenta(c)quinoline inhibits the reaction [tetrachlorodian results in increased cAMP biosynthetic process], in Breast, Cell Line, Tumor (PMID 28858478)
- tetrachlorodian results in increased cAMP biosynthetic process, in Breast, Cell Line, Tumor (PMID 28858478)
- tetrachlorodian affects cell population proliferation, in MCF-7 Cells (PMID 26916392, 28616630)
- tetrachlorodian results in increased cellular response to DNA damage stimulus, in MCF-7 Cells (PMID 26916392)
- tetrachlorodian results in increased lipid storage, in Hep G2 Cells (PMID 32763284)
- tetrachlorodian results in increased negative regulation of ATP biosynthetic process, in Heart, Aorta, Myocytes, Smooth Muscle (PMID 38369010)
- 2-chloro-5-nitrobenzanilide promotes the reaction [[tetrabromobisphenol A co-treated with tetrachlorodian] results in increased negative regulation of cell population proliferation], in Hep G2 Cells (PMID 35734227)
- [2-chloro-5-nitrobenzanilide results in increased susceptibility to [tetrabromobisphenol A co-treated with tetrachlorodian]] which results in increased negative regulation of cell population proliferation, in Hep G2 Cells (PMID 35734227)
- [2-chloro-5-nitrobenzanilide results in increased susceptibility to tetrachlorodian] which results in increased negative regulation of cell population proliferation, in Hep G2 Cells (PMID 35734227)
- [ciglitazone results in increased susceptibility to [tetrabromobisphenol A co-treated with tetrachlorodian]] which results in increased negative regulation of cell population proliferation, in Hep G2 Cells (PMID 35734227)
- [ciglitazone results in increased susceptibility to tetrachlorodian] which results in increased negative regulation of cell population proliferation, in Hep G2 Cells (PMID 35734227)
- [tetrabromobisphenol A co-treated with tetrachlorodian] results in increased negative regulation of cell population proliferation, in Hep G2 Cells (PMID 35734227)
- tetrachlorodian promotes the reaction [ciglitazone results in increased negative regulation of cell population proliferation], in Hep G2 Cells (PMID 35734227)
- tetrachlorodian results in increased negative regulation of cell population proliferation, in Hep G2 Cells (PMID 32763284)
- [tetrachlorodian results in increased susceptibility to 2-chloro-5-nitrobenzanilide] which results in increased negative regulation of cell population proliferation, in Hep G2 Cells (PMID 35734227)
- ciglitazone inhibits the reaction [[tetrabromobisphenol A co-treated with tetrachlorodian] results in increased neutral lipid biosynthetic process], in Hep G2 Cells (PMID 35734227)
- [tetrabromobisphenol A co-treated with tetrachlorodian] results in increased neutral lipid biosynthetic process, in Hep G2 Cells (PMID 35734227)
- [[tetrabromobisphenol A co-treated with tetrachlorodian] results in increased susceptibility to ciglitazone] which affects neutral lipid biosynthetic process, in Hep G2 Cells (PMID 35734227)
- tetrachlorodian results in increased neutral lipid biosynthetic process, in Hep G2 Cells (PMID 35734227)
- [tetrachlorodian results in increased susceptibility to 2-chloro-5-nitrobenzanilide] which results in increased neutral lipid biosynthetic process, in Hep G2 Cells (PMID 35734227)
- 4-(6-bromo-1,3-benzodioxol-5-yl)-3a,4,5,9b-3H-cyclopenta(c)quinoline inhibits the reaction [tetrachlorodian results in increased positive regulation of cell migration], in Mammary Glands, Human, Cell Line, Tumor (PMID 36190352)
- tetrachlorodian results in increased positive regulation of cell migration, in Mammary Glands, Human, Cell Line, Tumor (PMID 36190352)
- Wortmannin inhibits the reaction [tetrachlorodian results in increased positive regulation of cell migration], in Mammary Glands, Human, Cell Line, Tumor (PMID 36190352)
- tetrachlorodian results in increased positive regulation of cell population proliferation, in Heart, Aorta, Myocytes, Smooth Muscle (PMID 38369010)
- tetrachlorodian results in increased positive regulation of intracellular estrogen receptor signaling pathway, in Hep G2 Cells (PMID 31388671)
- tetrachlorodian results in increased positive regulation of reactive oxygen species biosynthetic process, in MCF-7 Cells (PMID 33582643)
- tetrachlorodian results in increased positive regulation of reactive oxygen species biosynthetic process, in Breast (PMID 33582643)
- tetrachlorodian results in increased positive regulation of reactive oxygen species biosynthetic process, in MDA-MB-231 Cells (PMID 33582643)
- tetrachlorodian results in increased positive regulation of reactive oxygen species biosynthetic process, in Heart, Aorta, Myocytes, Smooth Muscle (PMID 38369010)
- [tetrabromobisphenol A co-treated with tetrachlorodian] results in increased positive regulation of response to drug, in Hep G2 Cells (PMID 35734227)
- [[tetrabromobisphenol A co-treated with tetrachlorodian] results in increased positive regulation of response to drug] which results in increased susceptibility to 2-chloro-5-nitrobenzanilide, in Hep G2 Cells (PMID 35734227)
- [[tetrabromobisphenol A co-treated with tetrachlorodian] results in increased positive regulation of response to drug] which results in increased susceptibility to ciglitazone, in Hep G2 Cells (PMID 35734227)
- tetrachlorodian results in increased reactive oxygen species biosynthetic process, in MCF-7 Cells (PMID 26916392)
- 4-(6-bromo-1,3-benzodioxol-5-yl)-3a,4,5,9b-3H-cyclopenta(c)quinoline inhibits the reaction [tetrachlorodian affects regulation of cell population proliferation], in MCF-7 Cells (PMID 33582643)
- 4-(6-bromo-1,3-benzodioxol-5-yl)-3a,4,5,9b-3H-cyclopenta(c)quinoline inhibits the reaction [tetrachlorodian affects regulation of cell population proliferation], in Breast (PMID 33582643)
- Fulvestrant inhibits the reaction [tetrachlorodian affects regulation of cell population proliferation], in MCF-7 Cells (PMID 33582643)
- tetrachlorodian affects regulation of cell population proliferation, in MCF-7 Cells (PMID 33582643)
- tetrachlorodian affects regulation of cell population proliferation, in Breast (PMID 33582643)
- tetrachlorodian affects regulation of cell population proliferation, in MDA-MB-231 Cells (PMID 33582643)
- U 0126 inhibits the reaction [tetrachlorodian affects regulation of cell population proliferation], in MCF-7 Cells (PMID 33582643)
- U 0126 inhibits the reaction [tetrachlorodian affects regulation of cell population proliferation], in Breast (PMID 33582643)
- Wortmannin inhibits the reaction [tetrachlorodian affects regulation of cell population proliferation], in MCF-7 Cells (PMID 33582643)
- Wortmannin inhibits the reaction [tetrachlorodian affects regulation of cell population proliferation], in Breast (PMID 33582643)
